Reaction: UDPglucose + Naringenin <-> UDP + Naringenin 7-O-beta-D-glucoside (SABIO-RK)
Pathways: Flavonoid biosynthesis
KEGG Reaction: R02897